Curated chemical-gene interactions, Comparative Toxicogenomics Database
Organism: Rattus norvegicus

The compound results in increased activity of protein:
- Cckar (PMID 24630973)

The compound results in increased expression of protein:
- Fos (PMID 9372230)

Interactions in context:
- Gallic Acid inhibits the reaction [the compound results in increased activity of CCKAR protein] (PMID 24630973)
- kaempferol inhibits the reaction [the compound results in increased activity of CCKAR protein] (PMID 24630973)
- Plant Extracts inhibits the reaction [the compound results in increased activity of CCKAR protein] (PMID 24630973)
- Quercetin inhibits the reaction [the compound results in increased activity of CCKAR protein] (PMID 24630973)
- Resveratrol inhibits the reaction [the compound results in increased activity of CCKAR protein] (PMID 24630973)
- Capsaicin inhibits the reaction [the compound results in increased expression of FOS protein] (PMID 9372230)
- Devazepide inhibits the reaction [the compound results in increased expression of FOS protein] (PMID 9372230)

Effects on cell and tissue processes:
- [the compound results in increased activity of CCKAR protein] which results in increased cholecystokinin signaling pathway, in CHO Cells (PMID 24630973)
- Gallic Acid inhibits the reaction [[the compound results in increased activity of CCKAR protein] which results in increased cholecystokinin signaling pathway], in CHO Cells (PMID 24630973)
- Plant Extracts inhibits the reaction [[the compound results in increased activity of CCKAR protein] which results in increased cholecystokinin signaling pathway], in CHO Cells (PMID 24630973)

Compound: 8-sulfocholecystokinin octapeptide (MeSH C090019)
